Organism: Homo sapiens
Source: CollecTRI2
Regulator class: DNA-binding transcription factor
Content: signed links from curated resources and from text mining of abstracts (ExTRI2); counts in brackets are statements of an increase or a decrease

Activated targets (1):
- STAT3 (signal transducer and activator of transcription 3): ExTRI2 (2 up, 0 down); PMID 12426389

Repressed targets (1):
- PTH1R (parathyroid hormone 1 receptor): ExTRI2 (0 up, 4 down); PMID 37159501, 33359894

Targets with no sign in the literature, given a positive sign by the database's default rules (5):
- ADIPOQ (adiponectin, C1Q and collagen domain containing): ExTRI2; PMID 21123171
- BGLAP (bone gamma-carboxyglutamate protein): ExTRI2; PMID 21123171
- CEBPA (CCAAT enhancer binding protein alpha): ExTRI2; PMID 21123171
- PPARG (peroxisome proliferator activated receptor gamma): ExTRI2; PMID 21123171
- SOST (sclerostin): ExTRI2; PMID 25490389, 21123171

Regulator: ZNF467 (zinc finger protein 467)
